Relations of Homo sapiens GRAMD1B in Comparative Toxicogenomics Database, through Pathway Commons
This database curates links between chemicals and genes. Its gene-to-gene pairs are inferred by rule, often only because both genes are linked to the same chemical, so the cited papers may not show a direct effect.

GRAMD1B has its expression controlled by TGFB1 [PMID 30165855].
GRAMD1B has its state changed by AQP7 [PMID 11972053, 32406909]; AQP9 [PMID 11972053, 19341753, 32406909]; AS3MT [PMID 28537708, 32406909]; CTSL [PMID 23968587, 32406909]; GSTO1 [PMID 16930657, 32406909]; PNP [PMID 12928150, 19248796, 32406909]; SLCO1B1 [PMID 16479312, 32406909].
GRAMD1B is affected by (-)-epigallocatechin 3-gallate [PMID 22079256]; 17beta-estradiol [PMID 30165855, 31614463]; Aflatoxin B2 alpha [PMID 30157460]; BKM120 [PMID 36139627]; CGP 52608 [PMID 28238834]; N(alpha)-methyl-L-tryptophan [PMID 31054353]; Nicotine [PMID 23825647]; acrolein [PMID 32699268]; all-trans-retinoic acid [PMID 33167477]; alpha-pinene [PMID 32699268]; arsenite(3-) [PMID 32406909]; benzo[a]pyrene [PMID 30157460]; benzo[e]pyrene [PMID 30157460]; bis(2-ethylhexyl) phthalate [PMID 31163220]; bisphenol A [PMID 29275510, 31601247, 32156529]; butanal [PMID 26079696]; coumarin [PMID 35688186]; disodium selenite [PMID 18175754]; folic acid [PMID 21867686]; fulvestrant [PMID 31601247]; ivermectin [PMID 32959892]; lead(0) [PMID 28903495]; methapyrilene [PMID 30157460]; methyl methanesulfonate [PMID 23649840]; ozone [PMID 32699268].
GRAMD1B is affected by paracetamol [PMID 29067470]; potassium chromate [PMID 22079256]; sodium arsenite [PMID 29301061]; sotorasib [PMID 36139627]; sunitinib [PMID 31533062]; trametinib [PMID 36139627]; trichostatin A [PMID 24935251]; volatile organic compound [PMID 32699268].
GRAMD1B is in a complex with G3BP1; RORA.